Reaction: S-adenosyl-L-homocysteine (MNXM1102167) + S-methyl-L-methionine (MNXM681265) = S-adenosyl-L-methionine (MNXM1363767) + L-methionine (MNXM738804)
Mass and charge balanced.

The same reaction in each source database:
- KEGG: S-Adenosyl-L-methionine + L-Methionine <=> S-Adenosyl-L-homocysteine + S-Methyl-L-methionine
- MetaCyc: S-adenosyl-L-methionine + L-methionine => S-adenosyl-L-homocysteine + S-methyl-L-methionine
- Rhea: L-methionine + S-adenosyl-L-methionine = S-methyl-L-methionine + S-adenosyl-L-homocysteine
- ModelSEED: S-Adenosyl-L-methionine + L-Methionine = S-Adenosyl-homocysteine + S-Methyl-L-methionine

Names: S-adenosyl-L-methionine:L-methionine S-methyltransferase; S-Adenosyl-L-methionine:L-methionine S-methyltransferase; R00649; S-adenosyl methionine:methionine methyl transferase; S-adenosylmethionine transmethylase; S-adenosylmethionine-methionine methyltransferase; methionine S-methyltransferase; methionine methyltransferase
EC numbers: 2.1.1.12 (methionine S-methyltransferase)
Source identifiers: KEGG R00649, MetaCyc METHIONINE-S-METHYLTRANSFERASE-RXN, Rhea 13761, ModelSEED rxn00451
MetaNetX MNXR195620
